BioModels BIOMD0000001000: Strasen2018 - TGFb SMAD Signalling Class 3

Organism: Homo sapiens
Publication: PMID 29371237
Annotated as: GO:0007179, GO:0038105

Simulates signaling class 3

Compartments: cyt (size 2) NCIT:C13226; nuc (size 1) NCIT:C13197

Species
- TGFb_TGFR1_surface [cyt]: symbol TGFb_R1_surface; initial 39.1453; UniProt P36897 TGFBR1; UniProt P01137 TGFB1; NCIT:C13376; GO:0070021
- TGFb_TGFR2_surface [cyt]: symbol TGFb_R2_surface; initial 15.3419; UniProt P37173 TGFBR2; UniProt P01137 TGFB1; NCIT:C13376; GO:0070021
- TGFb_TGFR1_endo [cyt]: symbol TGFb_R1_endo; initial 30.5747; UniProt P01137 TGFB1; UniProt P36897 TGFBR1; GO:0070021; GO:0016197
- TGFb_TGFR2_endo [cyt]: symbol TGFb_R2_endo; initial 33.8506; UniProt P37173 TGFBR2; UniProt P01137 TGFB1; GO:0016197; GO:0070021
- TGFb [cyt]: initial 100; UniProt P01137 TGFB1
- TGFb_In [cyt]: initial 0; UniProt P01137 TGFB1; GO:0016197
- Active_TGFR2 [cyt]: symbol Active_R2; initial 0; UniProt P37173 TGFBR2; NCIT:C45329
- Active_Rec [cyt]: initial 0; UniProt P01137 TGFB1; UniProt P37173 TGFBR2; UniProt P36897 TGFBR1; NCIT:C45329
- Active_Rec_endo [cyt]: initial 0; UniProt P01137 TGFB1; UniProt P37173 TGFBR2; UniProt P36897 TGFBR1; NCIT:C45329; GO:0016197
- Inactive_Rec [cyt]: initial 0; UniProt P36897 TGFBR1; UniProt P37173 TGFBR2; UniProt P01137 TGFB1; NCIT:C154407
- pSMAD2_c [cyt]: symbol pS2_c; initial 0; UniProt Q15796 SMAD2; PR:000037070; NCIT:C13226
- SMAD2_c [cyt]: symbol S2_c; initial 1146.02; UniProt Q15796 SMAD2; NCIT:C13226
- SMAD4_c [cyt]: symbol S4_c; initial 143.916; UniProt Q13485 SMAD4; NCIT:C13226
- pS2_pS2_S4_c [cyt]: initial 0; UniProt Q13485 SMAD4; UniProt Q15796 SMAD2; PR:000037070; NCIT:C13226
- pS2_pS2_pS2_c [cyt]: initial 0; UniProt Q15796 SMAD2; PR:000037070; GO:0070206; NCIT:C13226
- SMAD7_mRNA [cyt]: symbol Smad7mRNA; initial 0.103311; UniProt O15105 SMAD7
- SMAD7_mRNA1 [nuc]: symbol Smad7mRNA1; initial 0.672164; UniProt O15105 SMAD7
- SMAD7 [cyt]: symbol S7; initial 12.4243; UniProt O15105 SMAD7
- pSMAD2_n [nuc]: symbol pS2_n; initial 0; UniProt Q15796 SMAD2; NCIT:C13197; PR:000037070
- pS2_pS2_S4_n [nuc]: initial 0; UniProt Q15796 SMAD2; UniProt Q13485 SMAD4; NCIT:C13197; PR:000037070
- pS2_pS2_pS2_n [nuc]: initial 0; UniProt Q15796 SMAD2; NCIT:C13197; PR:000037070
- SMAD2_n [nuc]: symbol S2_n; initial 189.761; UniProt Q15796 SMAD2; NCIT:C13197
- SMAD4_n [nuc]: symbol S4_n; initial 203.589; UniProt Q13485 SMAD4; NCIT:C13197

Reactions
1. reaction1: TGFb [cyt] => (nothing)
   modifier: TGFb_TGFR2_surface [cyt] (raises the rate)
   rate = cyt * Function_for_reaction1(TGFb, TGFb_R2_surface, k_medium, kf_R2_activation)
   NCIT:C20139
2. reaction2: TGFb_TGFR2_surface [cyt] => (nothing)
   modifier: TGFb [cyt] (raises the rate)
   rate = cyt * Function_for_reaction2(TGFb, TGFb_R2_surface, kf_R2_activation)
   GO:0001881
3. reaction3: (nothing) => Active_TGFR2 [cyt]
   modifiers: TGFb [cyt] (raises the rate), TGFb_TGFR2_surface [cyt] (raises the rate)
   rate = cyt * Function_for_reaction3(TGFb, TGFb_R2_surface, kf_R2_activation)
   NCIT:C40702
4. reaction4: Active_TGFR2 [cyt] => (nothing)
   rate = cyt * Function_for_reaction4(Active_R2, index_kb_R2, kf_R2_activation)
   GO:0032801
5. reaction5: (nothing) => TGFb_TGFR2_surface [cyt]
   modifier: Active_TGFR2 [cyt] (raises the rate)
   rate = cyt * Function_for_reaction5(Active_R2, index_kb_R2, kf_R2_activation)
   GO:0034394
6. reaction6: (nothing) => TGFb [cyt]
   modifier: Active_TGFR2 [cyt] (raises the rate)
   rate = cyt * Function_for_reaction6(Active_R2, index_kb_R2, k_medium, kf_R2_activation)
7. reaction7: TGFb_TGFR1_surface [cyt] + Active_TGFR2 [cyt] => Active_Rec [cyt]
   rate = cyt * kf_R1_activation * TGFb_R1_surface * Active_R2
8. reaction8: Active_Rec [cyt] => TGFb_TGFR1_surface [cyt] + Active_TGFR2 [cyt]
   rate = cyt * Function_for_reaction8(Active_Rec, index_kb_R1, kf_R1_activation)
9. reaction9: Active_Rec_endo [cyt] => TGFb_TGFR1_endo [cyt] + TGFb_In [cyt]
   rate = cyt * kdeg_R2 * Active_Rec_endo
   GO:0001881
10. reaction10: Active_Rec_endo [cyt] => TGFb_TGFR2_endo [cyt] + TGFb_In [cyt]
   rate = cyt * kdeg_R1 * Active_Rec_endo
   GO:0001881
11. reaction11: Active_Rec_endo [cyt] => TGFb_TGFR1_endo [cyt] + TGFb_TGFR2_endo [cyt]
   rate = cyt * kin_deg_Ligand * Active_Rec_endo
   GO:0001881
12. reaction12: TGFb_TGFR1_endo [cyt] => (nothing)
   rate = cyt * kdeg_R1 * TGFb_R1_endo
13. reaction13: TGFb_TGFR2_endo [cyt] => (nothing)
   rate = cyt * kdeg_R2 * TGFb_R2_endo
14. reaction14: Active_Rec [cyt] + SMAD7 [cyt] => Inactive_Rec [cyt]
   rate = cyt * kf_Seq_S7_Rec * Active_Rec * S7
15. reaction15: Inactive_Rec [cyt] => Active_Rec [cyt] + SMAD7 [cyt]
   rate = cyt * Function_for_reaction15(Inactive_Rec, index_seq_kb, kf_Seq_S7_Rec)
   GO:0001881
16. reaction16: Inactive_Rec [cyt] => TGFb_TGFR1_endo [cyt] + TGFb_TGFR2_endo [cyt] + SMAD7 [cyt]
   rate = cyt * Function_for_reaction16(Inactive_Rec, index_induced_ligand_deg, kin_deg_Ligand)
   GO:0001881
17. reaction17: Inactive_Rec [cyt] => TGFb_TGFR1_endo [cyt] + TGFb_In [cyt] + SMAD7 [cyt]
   rate = cyt * Function_for_reaction17(Inactive_Rec, index_induced_R2_deg, kdeg_R2)
   GO:0001881
18. reaction18: TGFb_TGFR1_surface [cyt] => TGFb_TGFR1_endo [cyt]
   rate = cyt * k_in_R1_C3 * TGFb_R1_surface
   GO:0048227
19. reaction19: TGFb_TGFR2_surface [cyt] => TGFb_TGFR2_endo [cyt]
   rate = cyt * k_in_R2_C3 * TGFb_R2_surface
   GO:0048227
20. reaction20: TGFb_TGFR1_endo [cyt] => TGFb_TGFR1_surface [cyt]
   rate = cyt * Function_for_reaction20_2_0(TGFb_R1_endo, index_k_out_1_relative_speed_C3, k_in_R1_C3)
   GO:1990126
21. reaction21: TGFb_TGFR2_endo [cyt] => TGFb_TGFR2_surface [cyt]
   rate = cyt * Function_for_reaction21_2_0(TGFb_R2_endo, index_k_out_2_relative_speed_C3, k_in_R2_C3)
   GO:1990126
22. reaction22: Active_Rec [cyt] => Active_Rec_endo [cyt]
   rate = cyt * Function_for_reaction22_2_0(Active_Rec, index_active_Rec_internalize_C3, k_in_R1_C3)
   GO:0048227
23. reaction23: Active_Rec_endo [cyt] => TGFb_TGFR1_endo [cyt] + TGFb_TGFR2_endo [cyt] + TGFb_In [cyt]
   rate = cyt * k_disso_Active_Rec * Active_Rec_endo
   GO:0001881
24. reaction24: TGFb_In [cyt] => (nothing)
   rate = cyt * kin_deg_Ligand * TGFb_In
25. reaction25: TGFb [cyt] => (nothing)
   rate = cyt * kout_deg_Ligand_100pM * TGFb
26. reaction26: SMAD2_c [cyt] => pSMAD2_c [cyt]
   modifier: Active_Rec_endo [cyt] (raises the rate)
   rate = cyt * Function_for_reaction26_0(Active_Rec_endo, S2_c, k_phosphorylation)
27. reaction27: 2 pSMAD2_c [cyt] + SMAD4_c [cyt] => pS2_pS2_S4_c [cyt]
   rate = cyt * kf_trimmer * pS2_c^2 * S4_c
   GO:0070208
28. reaction28: pS2_pS2_S4_c [cyt] => 2 pSMAD2_c [cyt] + SMAD4_c [cyt]
   rate = cyt * kb_trimmer * pS2_pS2_S4_c
29. reaction29: 2 pSMAD2_n [nuc] + SMAD4_n [nuc] => pS2_pS2_S4_n [nuc]
   rate = nuc * kf_trimmer * pS2_n^2 * S4_n
   GO:0070208
30. reaction30: pS2_pS2_S4_n [nuc] => 2 pSMAD2_n [nuc] + SMAD4_n [nuc]
   rate = nuc * kb_trimmer * pS2_pS2_S4_n
31. reaction31: 3 pSMAD2_c [cyt] => pS2_pS2_pS2_c [cyt]
   rate = cyt * Function_for_reaction31_2_1_0(index_kf_homotrimer, kf_trimmer, pS2_c)
   GO:0070207
32. reaction32: pS2_pS2_pS2_c [cyt] => 3 pSMAD2_c [cyt]
   rate = cyt * Function_for_reaction32_3_0(index_kb_homotrimer, kb_trimmer, pS2_pS2_pS2_c)
   GO:0070207
33. reaction33: 3 pSMAD2_n [nuc] => pS2_pS2_pS2_n [nuc]
   rate = nuc * Function_for_reaction33_2_1_0(index_kf_homotrimer, kf_trimmer, pS2_n)
34. reaction34: pS2_pS2_pS2_n [nuc] => 3 pSMAD2_n [nuc]
   rate = nuc * Function_for_reaction34_2_0(index_kb_homotrimer, kb_trimmer, pS2_pS2_pS2_n)
35. reaction35: SMAD2_c [cyt] => SMAD2_n [nuc]
   rate = Function_for_reaction35_3_0(S2_c, S2_import_to_nuc_C3, cyt)
   GO:0006606
36. reaction36: SMAD2_n [nuc] => SMAD2_c [cyt]
   rate = Function_for_reaction36_3_0(S2_export_from_nuc_C3, S2_n, nuc)
   GO:0006611
37. reaction37: SMAD4_c [cyt] => SMAD4_n [nuc]
   rate = Function_for_reaction37_3_0(S4_c, S4_import_to_nuc_C3, cyt)
   GO:0006606
38. reaction38: SMAD4_n [nuc] => SMAD4_c [cyt]
   rate = Function_for_reaction38_3_0(S4_export_from_nuc_C3, S4_n, nuc)
   GO:0006611
39. reaction39: pSMAD2_c [cyt] => pSMAD2_n [nuc]
   rate = Function_for_reaction39_3_0(S2_import_to_nuc_C3, cyt, pS2_c)
   GO:0006606
40. reaction40: pSMAD2_n [nuc] => pSMAD2_c [cyt]
   rate = Function_for_reaction40_3_0(S2_export_from_nuc_C3, nuc, pS2_n)
   GO:0006611
41. reaction41: pS2_pS2_S4_c [cyt] => pS2_pS2_S4_n [nuc]
   rate = Function_for_reaction41_2(Trimer_import_to_nuc, cyt, pS2_pS2_S4_c)
   GO:0006606
42. reaction42: pS2_pS2_pS2_c [cyt] => pS2_pS2_pS2_n [nuc]
   rate = Function_for_reaction42_0(Trimer_import_to_nuc, cyt, pS2_pS2_pS2_c)
   GO:0006606
43. reaction43: pSMAD2_n [nuc] => SMAD2_n [nuc]
   rate = nuc * k_Dephos_C3 * pS2_n
44. reaction44: pS2_pS2_S4_n [nuc] => pSMAD2_n [nuc] + SMAD2_n [nuc] + SMAD4_n [nuc]
   rate = nuc * Function_for_reaction44_4_0(index_trimer_dephos, k_Dephos_C3, pS2_pS2_S4_n)
45. reaction45: (nothing) => SMAD2_c [cyt]
   rate = cyt * Function_for_reaction45_3_1_0(S2_export_from_nuc_C3, S2_import_to_nuc_C3, S2_total_C3, kdeg_S2)
46. reaction46: (nothing) => SMAD4_c [cyt]
   rate = cyt * Function_for_reaction46_3_1_0(S4_export_from_nuc_C3, S4_import_to_nuc_C3, S4_total_C3, kdeg_S4)
47. reaction47: (nothing) => TGFb_TGFR1_surface [cyt]
   rate = cyt * Function_for_reaction47_3_1_0(R1_total_C3, index_k_out_1_relative_speed_C3, k_in_R1_C3, kdeg_R1)
48. reaction48: (nothing) => TGFb_TGFR2_surface [cyt]
   rate = cyt * Function_for_reaction48_1_1_0(R2_total_C3, index_k_out_2_relative_speed_C3, k_in_R2_C3, kdeg_R2)
49. reaction51: (nothing) => SMAD7_mRNA1 [nuc]
   modifier: pS2_pS2_S4_n [nuc] (raises the rate)
   rate = nuc * Function_for_reaction51_3_0(DRB, K_mran, S7KD, hill_fact1, k_induced_S7_production_C3, mRNA_prod_C3, pS2_pS2_S4_n)
   GO:0009299
50. reaction52: SMAD7_mRNA1 [nuc] => SMAD7_mRNA [cyt]
   rate = Function_for_reaction52_3(Smad7mRNA1, export_cytoplasm, nuc)
   GO:0006397
51. reaction53: (nothing) => SMAD7 [cyt]
   modifier: SMAD7_mRNA [cyt] (raises the rate)
   rate = cyt * Function_for_reaction53_1_0(Smad7mRNA, k_S7_protein_C3)
   GO:0009299
52. reaction54: SMAD2_c [cyt] => (nothing)
   rate = cyt * kdeg_S2 * S2_c
53. reaction55: SMAD2_n [nuc] => (nothing)
   rate = nuc * kdeg_S2 * S2_n
54. reaction56: pSMAD2_n [nuc] => (nothing)
   rate = nuc * kdeg_S2 * pS2_n
55. reaction57: pSMAD2_c [cyt] => (nothing)
   rate = cyt * kdeg_S2 * pS2_c
56. reaction58: SMAD4_c [cyt] => (nothing)
   rate = cyt * kdeg_S4 * S4_c
57. reaction59: SMAD4_n [nuc] => (nothing)
   rate = nuc * kdeg_S4 * S4_n
58. reaction60: pS2_pS2_S4_c [cyt] => pSMAD2_c [cyt] + SMAD4_c [cyt]
   rate = cyt * kdeg_S2 * pS2_pS2_S4_c
59. reaction61: pS2_pS2_S4_c [cyt] => 2 pSMAD2_c [cyt]
   rate = cyt * kdeg_S4 * pS2_pS2_S4_c
60. reaction62: pS2_pS2_pS2_c [cyt] => 2 pSMAD2_c [cyt]
   rate = cyt * kdeg_S2 * pS2_pS2_pS2_c
61. reaction63: pS2_pS2_S4_n [nuc] => pSMAD2_n [nuc] + SMAD4_n [nuc]
   rate = nuc * kdeg_S2 * pS2_pS2_S4_n
62. reaction64: pS2_pS2_S4_n [nuc] => 2 pSMAD2_n [nuc]
   rate = nuc * kdeg_S4 * pS2_pS2_S4_n
63. reaction65: pS2_pS2_pS2_n [nuc] => 2 pSMAD2_n [nuc]
   rate = nuc * kdeg_S2 * pS2_pS2_pS2_n
64. reaction66: SMAD7_mRNA1 [nuc] => (nothing)
   rate = nuc * kmRNA1deg_S7 * Smad7mRNA1
65. reaction67: SMAD7_mRNA [cyt] => (nothing)
   rate = cyt * kmRNAdeg_S7 * Smad7mRNA
66. reaction68: SMAD7 [cyt] => (nothing)
   rate = cyt * kdeg_S7 * S7

Rules and equations
- NUC_CYT_SMAD2 = (2 * pS2_pS2_S4_n + pS2_n + S2_n + 3 * pS2_pS2_pS2_n) / (2 * pS2_pS2_S4_c + pS2_c + S2_c + 3 * pS2_pS2_pS2_c)

Functions
- Function_for_reaction47_3_1_0(R1_total_C3, index_k_out_1_relative_speed_C3, k_in_R1_C3, kdeg_R1) = R1_total_C3 * k_in_R1_C3 * kdeg_R1^2 / (k_in_R1_C3 * kdeg_R1 + kdeg_R1^2 + index_k_out_1_relative_speed_C3 * k_in_R1_C3 * kdeg_R1)
- Function_for_reaction39_3_0(S2_import_to_nuc_C3, cyt, pS2_c) = cyt * S2_import_to_nuc_C3 * pS2_c
- Function_for_reaction37_3_0(S4_c, S4_import_to_nuc_C3, cyt) = cyt * S4_c * S4_import_to_nuc_C3
- Function_for_reaction51_3_0(DRB, K_mran, S7KD, hill_fact1, k_induced_S7_production_C3, mRNA_prod_C3, pS2_pS2_S4_n) = DRB * S7KD * (mRNA_prod_C3 + k_induced_S7_production_C3 * pS2_pS2_S4_n^hill_fact1 / (K_mran^hill_fact1 + pS2_pS2_S4_n^hill_fact1))
- Function_for_reaction34_2_0(index_kb_homotrimer, kb_trimmer, pS2_pS2_pS2_n) = index_kb_homotrimer * kb_trimmer * pS2_pS2_pS2_n
- Function_for_reaction45_3_1_0(S2_export_from_nuc_C3, S2_import_to_nuc_C3, S2_total_C3, kdeg_S2) = S2_total_C3 * (S2_import_to_nuc_C3 * kdeg_S2 + S2_export_from_nuc_C3 * kdeg_S2 + kdeg_S2^2) / (2 * S2_import_to_nuc_C3 + S2_export_from_nuc_C3 + kdeg_S2)
- Function_for_reaction15(Inactive_Rec, index_seq_kb, kf_Seq_S7_Rec) = Inactive_Rec * index_seq_kb * kf_Seq_S7_Rec
- Function_for_reaction8(Active_Rec, index_kb_R1, kf_R1_activation) = Active_Rec * index_kb_R1 * kf_R1_activation
- Function_for_reaction40_3_0(S2_export_from_nuc_C3, nuc, pS2_n) = nuc * S2_export_from_nuc_C3 * pS2_n
- Function_for_reaction32_3_0(index_kb_homotrimer, kb_trimmer, pS2_pS2_pS2_c) = index_kb_homotrimer * kb_trimmer * pS2_pS2_pS2_c
- Function_for_reaction16(Inactive_Rec, index_induced_ligand_deg, kin_deg_Ligand) = Inactive_Rec * index_induced_ligand_deg * kin_deg_Ligand
- Function_for_reaction44_4_0(index_trimer_dephos, k_Dephos_C3, pS2_pS2_S4_n) = index_trimer_dephos * k_Dephos_C3 * pS2_pS2_S4_n
- Function_for_reaction6(Active_R2, index_kb_R2, k_medium, kf_R2_activation) = Active_R2 * index_kb_R2 * kf_R2_activation / k_medium
- Function_for_reaction35_3_0(S2_c, S2_import_to_nuc_C3, cyt) = cyt * S2_c * S2_import_to_nuc_C3
- Function_for_reaction38_3_0(S4_export_from_nuc_C3, S4_n, nuc) = nuc * S4_n * S4_export_from_nuc_C3
- Function_for_reaction53_1_0(Smad7mRNA, k_S7_protein_C3) = Smad7mRNA * k_S7_protein_C3
- Function_for_reaction36_3_0(S2_export_from_nuc_C3, S2_n, nuc) = nuc * S2_n * S2_export_from_nuc_C3
- Function_for_reaction5(Active_R2, index_kb_R2, kf_R2_activation) = Active_R2 * index_kb_R2 * kf_R2_activation
- Function_for_reaction31_2_1_0(index_kf_homotrimer, kf_trimmer, pS2_c) = index_kf_homotrimer * kf_trimmer * pS2_c^3
- Function_for_reaction26_0(Active_Rec_endo, S2_c, k_phosphorylation) = Active_Rec_endo * S2_c * k_phosphorylation
- Function_for_reaction52_3(Smad7mRNA1, export_cytoplasm, nuc) = nuc * Smad7mRNA1 * export_cytoplasm
- Function_for_reaction41_2(Trimer_import_to_nuc, cyt, pS2_pS2_S4_c) = cyt * Trimer_import_to_nuc * pS2_pS2_S4_c
- Function_for_reaction22_2_0(Active_Rec, index_active_Rec_internalize_C3, k_in_R1_C3) = Active_Rec * index_active_Rec_internalize_C3 * k_in_R1_C3
- Function_for_reaction1(TGFb, TGFb_R2_surface, k_medium, kf_R2_activation) = TGFb * TGFb_R2_surface * kf_R2_activation / k_medium
- Function_for_reaction33_2_1_0(index_kf_homotrimer, kf_trimmer, pS2_n) = index_kf_homotrimer * kf_trimmer * pS2_n^3
- Function_for_reaction20_2_0(TGFb_R1_endo, index_k_out_1_relative_speed_C3, k_in_R1_C3) = TGFb_R1_endo * index_k_out_1_relative_speed_C3 * k_in_R1_C3
- Function_for_reaction4(Active_R2, index_kb_R2, kf_R2_activation) = Active_R2 * index_kb_R2 * kf_R2_activation
- Function_for_reaction48_1_1_0(R2_total_C3, index_k_out_2_relative_speed_C3, k_in_R2_C3, kdeg_R2) = R2_total_C3 * k_in_R2_C3 * kdeg_R2^2 / (k_in_R2_C3 * kdeg_R2 + kdeg_R2^2 + index_k_out_2_relative_speed_C3 * k_in_R2_C3 * kdeg_R2)
- Function_for_reaction46_3_1_0(S4_export_from_nuc_C3, S4_import_to_nuc_C3, S4_total_C3, kdeg_S4) = S4_total_C3 * (S4_import_to_nuc_C3 * kdeg_S4 + S4_export_from_nuc_C3 * kdeg_S4 + kdeg_S4^2) / (2 * S4_import_to_nuc_C3 + S4_export_from_nuc_C3 + kdeg_S4)
- Function_for_reaction2(TGFb, TGFb_R2_surface, kf_R2_activation) = TGFb * TGFb_R2_surface * kf_R2_activation
- Function_for_reaction17(Inactive_Rec, index_induced_R2_deg, kdeg_R2) = Inactive_Rec * index_induced_R2_deg * kdeg_R2
- Function_for_reaction21_2_0(TGFb_R2_endo, index_k_out_2_relative_speed_C3, k_in_R2_C3) = TGFb_R2_endo * index_k_out_2_relative_speed_C3 * k_in_R2_C3
- Function_for_reaction42_0(Trimer_import_to_nuc, cyt, pS2_pS2_pS2_c) = cyt * Trimer_import_to_nuc * pS2_pS2_pS2_c
- Function_for_reaction3(TGFb, TGFb_R2_surface, kf_R2_activation) = TGFb * TGFb_R2_surface * kf_R2_activation

Parameters
DRB = 1; K_mran = 223.586; R1_total_C3 = 69.72; R2_total_C3 = 49.1925; S2_export_from_nuc_C3 = 3.00431; S2_import_to_nuc_C3 = 0.248774; S2_total_C3 = 1335.78; S4_export_from_nuc_C3 = 0.0984719; S4_import_to_nuc_C3 = 0.0730475; S4_total_C3 = 347.506; S7KD = 1; Trimer_import_to_nuc = 0.144035
export_cytoplasm = 0.0304373; hill_fact1 = 3.9863; index_active_Rec_internalize_C3 = 1.03791; index_induced_R2_deg = 1.00038; index_induced_ligand_deg = 2.72107; index_k_out_1_relative_speed_C3 = 1.13287; index_k_out_2_relative_speed_C3 = 0.450697; index_kb_R1 = 1.6129; index_kb_R2 = 8.70499; index_kb_homotrimer = 0.0163922; index_kf_homotrimer = 4.48579; index_seq_kb = 0.000865132
index_trimer_dephos = 2.61014; k_Dephos_C3 = 0.0707018; k_S7_protein_C3 = 0.12315; k_disso_Active_Rec = 0.0010394; k_in_R1_C3 = 0.397836; k_in_R2_C3 = 0.396039; k_induced_S7_production_C3 = 2.95109; k_medium = 2e+06; k_phosphorylation = 0.070156; kb_trimmer = 1.60773; kdeg_R1 = 0.0586584; kdeg_R2 = 0.00100039
kdeg_S2 = 0.000514084; kdeg_S4 = 0.00480203; kdeg_S7 = 0.00102402; kf_R1_activation = 4.98549; kf_R2_activation = 4.95559; kf_Seq_S7_Rec = 0.882455; kf_trimmer = 4.81425; kin_deg_Ligand = 0.720182; kmRNA1deg_S7 = 0.00523181; kmRNAdeg_S7 = 0.0990158; kout_deg_Ligand_100pM = 0.000361896; mRNA_prod_C3 = 0.0239755

Initial assignments
- TGFb_R1_surface = R1_total_C3 * kdeg_R1 * (kdeg_R1 + index_k_out_1_relative_speed_C3 * k_in_R1_C3) / (k_in_R1_C3 * kdeg_R1 + kdeg_R1^2 + index_k_out_1_relative_speed_C3 * k_in_R1_C3 * kdeg_R1)
- TGFb_R2_surface = R2_total_C3 * kdeg_R2 * (kdeg_R2 + index_k_out_2_relative_speed_C3 * k_in_R2_C3) / (k_in_R2_C3 * kdeg_R2 + kdeg_R2^2 + index_k_out_2_relative_speed_C3 * k_in_R2_C3 * kdeg_R2)
- TGFb_R1_endo = R1_total_C3 * k_in_R1_C3 * kdeg_R1 / (k_in_R1_C3 * kdeg_R1 + kdeg_R1^2 + index_k_out_1_relative_speed_C3 * k_in_R1_C3 * kdeg_R1)
- TGFb_R2_endo = R2_total_C3 * k_in_R2_C3 * kdeg_R2 / (k_in_R2_C3 * kdeg_R2 + kdeg_R2^2 + index_k_out_2_relative_speed_C3 * k_in_R2_C3 * kdeg_R2)
- S2_c = S2_total_C3 * (S2_export_from_nuc_C3 + kdeg_S2) / (2 * S2_import_to_nuc_C3 + S2_export_from_nuc_C3 + kdeg_S2)
- S4_c = S4_total_C3 * (S4_export_from_nuc_C3 + kdeg_S4) / (2 * S4_import_to_nuc_C3 + S4_export_from_nuc_C3 + kdeg_S4)
- Smad7mRNA = export_cytoplasm * mRNA_prod_C3 / (2 * kmRNAdeg_S7 * (export_cytoplasm + kmRNA1deg_S7))
- Smad7mRNA1 = mRNA_prod_C3 / (export_cytoplasm + kmRNA1deg_S7)
- S7 = export_cytoplasm * k_S7_protein_C3 * mRNA_prod_C3 / (2 * kdeg_S7 * kmRNAdeg_S7 * (export_cytoplasm + kmRNA1deg_S7))
- S2_n = 2 * S2_total_C3 * S2_import_to_nuc_C3 / (2 * S2_import_to_nuc_C3 + S2_export_from_nuc_C3 + kdeg_S2)
- S4_n = 2 * S4_total_C3 * S4_import_to_nuc_C3 / (2 * S4_import_to_nuc_C3 + S4_export_from_nuc_C3 + kdeg_S4)